MNXR205631: reaction in the MetaNetX namespace

Reaction: 2 4-(Methylnitrosamino)-1-(1-oxido-3-pyridinyl)-1-butanone = 2 4-(N-nitrosomethylamino)-1-(3-pyridyl)butan-1-one + O2
Mass and charge balanced.
Compounds:
- 4-(Methylnitrosamino)-1-(1-oxido-3-pyridinyl)-1-butanone (MNXM14691; chebi:82588), C10H13N3O3, charge 0, SMILES CN(CCCC(=O)C1=C[N+]([O-])=CC=C1)N=O
- 4-(N-nitrosomethylamino)-1-(3-pyridyl)butan-1-one (MNXM5537; chebi:32692), C10H13N3O2, charge 0, SMILES CN(CCCC(=O)C1=CC=CN=C1)N=O
- O2 (MNXM735438; chebi:15379), O2, charge 0, SMILES O=O

The same reaction in each source database:
- VMH HMR_7062: O2 + 2 4-(N-Nitrosomethylamino)-1-(3-Pyridyl)-1-Butanone => 2 4-(Methylnitrosamino)-1-(1-Oxido-3-Pyridinyl)-1-Butanone
